Male mating behavior enabled by vip Drer
GO-CAM causal activity model. Organism: Danio rerio.

Activities:
1. activity of vip [PMID 38984720]
   is causally upstream of or within androgen biosynthetic process [PMID 38984720]

2. activity of vip [PMID 38984720]
   is causally upstream of or within spermatogenesis [PMID 38984720]

3. activity of vip [PMID 38984720]
   is causally upstream of or within male mating behavior [PMID 38984720]

Gene products: vip